An enzyme

[Reaction]
a (2R,3S,4S)-leucoanthocyanidin + 2-oxoglutarate + O2 = an anthocyanidin + succinate + CO2 + 2 H2O (overall reaction)
(1a) a (2R,3S,4S)-leucoanthocyanidin + 2-oxoglutarate + O2 = a (4S)- 2,3-dehydroflavan-3,4-diol + succinate + CO2 + H2O
(1b) a (4S)- 2,3-dehydroflavan-3,4-diol = an anthocyanidin + H2O

[Reactions in KEGG]
Leucocyanidin + 2-Oxoglutarate + Oxygen <=> Taxifolin + Succinate + CO2 + H2O (R05723)
cis-3,4-Leucopelargonidin + 2-Oxoglutarate + Oxygen <=> Dihydrokaempferol + Succinate + CO2 + H2O (R06540)
Leucocyanidin + 2-Oxoglutarate + Oxygen <=> cis-Dihydroquercetin + Succinate + CO2 + H2O (R07366)
cis-3,4-Leucopelargonidin + 2-Oxoglutarate + Oxygen <=> Pelargonidin + Succinate + CO2 + 2 H2O (R04276)
Cyanidin + Succinate + CO2 + 2 H2O <=> Leucocyanidin + 2-Oxoglutarate + Oxygen + H+ (R05036)
Delphinidin + Succinate + CO2 + 2 H2O <=> Leucodelphinidin + 2-Oxoglutarate + Oxygen + H+ (R05037)
(2R,3S,4S)-Leucoanthocyanidin + 2-Oxoglutarate + Oxygen + H+ <=> Anthocyanidin with a 3-hydroxy group + Succinate + CO2 + 2 H2O (R11993)
(2R,3S,4S)-Leucoanthocyanidin + 2-Oxoglutarate + Oxygen <=> (4S)- 2,3-Dehydroflavan-3,4-diol + Succinate + CO2 + H2O (R11991)
(4S)- 2,3-Dehydroflavan-3,4-diol + H+ <=> Anthocyanidin with a 3-hydroxy group + H2O (R11992)

[Substrates]
(2R,3S,4S)-leucoanthocyanidin; 2-oxoglutarate; O2; (4S)- 2,3-dehydroflavan-3,4-diol

[Products]
anthocyanidin; succinate; CO2; H2O; (4S)- 2,3-dehydroflavan-3,4-diol

[Pathways]
Flavonoid biosynthesis (map00941)
Metabolic pathways (map01100)
Biosynthesis of secondary metabolites (map01110)

The enzyme described above: anthocyanidin synthase
EC 1.14.20.4
Class: Oxidoreductases > Acting on paired donors, with incorporation or reduction of molecular oxygen > With 2-oxoglutarate as one donor, and the other dehydrogenated
Systematic name: (2R,3S,4S)-leucoanthocyanidin,2-oxoglutarate:oxygen oxidoreductase
Also called: leucocyanidin oxygenase; leucocyanidin,2-oxoglutarate:oxygen oxidoreductase; ANS (gene name)

[Comment]
The enzyme requires iron(II) and ascorbate. It is involved in the pathway by which many flowering plants make anthocyanin flower pigments (glycosylated anthocyandins). The enzyme hydroxylates the C-3 carbon, followed by a trans diaxial elimination, forming a C-2,C-3 enol. The product loses a second water molecule to form anthocyanidins. When assayed in vitro, non-enzymic epimerization of the product can lead to formation of dihydroflavanols. Thus when the substrate is leucocyanidin, a mixture of (+)-taxifolin and (+)-epitaxifolin are formed. The enzyme can also oxidize the formed (+)-taxifolin to quercetin (cf. EC 1.14.20.6, flavonol synthase) [2,3].

[Orthologs]
anthocyanidin synthase (ANS, K05277): Arabidopsis AT4G22870, LDOX

[History]
EC 1.14.20.4 created 2001 as EC 1.14.11.19, transferred 2018 to EC 1.14.20.4

[References]
Saito K et al. Direct evidence for anthocyanidin synthase as a 2-oxoglutarate-dependent oxygenase: molecular cloning and functional expression of cDNA from a red forma of Perilla frutescens. Plant J 17:181-9 (1999) PMID:10074715
Turnbull JJ et al. Are anthocyanidins the immediate products of anthocyanidin synthase?. Chem Commun 2473-2474 (2000)
Wilmouth RC et al. Structure and mechanism of anthocyanidin synthase from Arabidopsis thaliana. Structure 10:93-103 (2002) PMID:11796114
Turnbull JJ et al. The C-4 stereochemistry of leucocyanidin substrates for anthocyanidin synthase affects product selectivity. Bioorg Med Chem Lett 13:3853-7 (2003) PMID:14552794
Wellmann F et al. Anthocyanidin synthase from Gerbera hybrida catalyzes the conversion of (+)-catechin to cyanidin and a novel procyanidin. FEBS Lett 580:1642-8 (2006) PMID:16494872
